A lipid-related gene of Mus musculus (LIPID MAPS Proteome Database).

EC Number: 1.3.1.22
Catalytic Activity: A 3-oxo-5-alpha-steroid + NADP(+) = a 3-oxo- Delta(4)-steroid + NADPH.
Function: Converts testosterone (T) into 5-alpha- dihydrotestosterone (DHT) and progesterone or corticosterone into their corresponding 5-alpha-3-oxosteroids. It plays a central role in sexual differentiation and androgen physiology (By similarity). {ECO:0000250}.
Similarity: Belongs to the steroid 5-alpha reductase family. {ECO:0000305}.
Subcellular Location: Microsome membrane {ECO:0000250}; Multi-pass membrane protein {ECO:0000250}. Endoplasmic reticulum membrane {ECO:0000305}; Multi-pass membrane protein {ECO:0000305}.
KEGG pathways: Prostate cancer; Steroid hormone biosynthesis
GO function: 3-oxo-5-alpha-steroid 4-dehydrogenase activity (IMP); amide binding (IEA); cholestenone 5-alpha-reductase activity (IEA)
GO process: androgen biosynthetic process (IMP); biphenyl metabolic process (IEA); bone development (IEA); cell differentiation (IEA); dibenzo-p-dioxin metabolic process (IEA); female genitalia development (IEA); hippocampus development (IEA); hypothalamus development (IEA); male genitalia development (IMP); male gonad development (IEA); phthalate metabolic process (IEA); response to drug (IEA); response to follicle-stimulating hormone (IEA); response to nutrient levels (IEA); response to peptide hormone (IEA); response to testosterone (IEA); steroid biosynthetic process (IMP); steroid catabolic process (IEA)
GO component: cell body fiber (IEA); endoplasmic reticulum (IEA); integral component of membrane (IEA); neuronal cell body (IEA)
Domains: 3-oxo-5-alpha-steroid 4-dehydrogenase; 3-oxo-5-alpha-steroid 4-dehydrogenase, C-terminal

Name of this entry: Srd5a2, steroid 5 alpha-reductase 2 (Mus musculus).